Organism: Escherichia coli K-12
EC: 5.-.-.-
Copies in the complex: 8

Reactions catalysed:
7,8-dihydroneopterin 3'-triphosphate <=> Dihydromonapterin-triphosphate

Function:
Involved in dihydroneopterin aldolase activity. Catalyzes the epimerization of carbon 2' of the side chain of dihydroneopterin triphosphate (H2NTP) to form dihydromonapterin triphosphate (H2MTP).

Enzyme or complex: dihydroneopterin triphosphate 2'-epimerase (D-erythro-7,8-dihydroneopterin triphosphate epimerase, folX, UniProt P0AC19)